Reaction: UDP + Heparan sulfate, precursor 1 = UDP-N-acetyl-alpha-D-glucosamine + Chondroitin sulfate/heparan sulfate linkage region (GlcA-(Gal)2-Xyl-L-Ser (protein))
Not balanced or not checked.
Compounds:
- UDP (MNXM1102128; chebi:58223), C9H11N2O12P2, charge -3, SMILES O=C1C=CN([C@@H]2O[C@H](COP(=O)([O-])OP(=O)([O-])[O-])[C@@H](O)[C@H]2O)C(=O)N1
- Heparan sulfate, precursor 1 (MNXM11779; biggM:hs_pre1)
- UDP-N-acetyl-alpha-D-glucosamine (MNXM1104529; chebi:57705), C17H25N3O17P2, charge -2, SMILES CC(=O)N[C@H]1[C@@H](OP(=O)([O-])OP(=O)([O-])OC[C@H]2O[C@@H](N3C=CC(=O)NC3=O)[C@H](O)[C@@H]2O)O[C@H](CO)[C@@H](O)[C@@H]1O
- Chondroitin sulfate/heparan sulfate linkage region (GlcA-(Gal)2-Xyl-L-Ser (protein)) (MNXM147451; biggM:cs_hs_linkage)

The same reaction in each source database:
- BiGG: H+ + Heparan sulfate, precursor 1 + UDP C9H11N2O12P2 = Chondroitin sulfate/heparan sulfate linkage region (GlcA-(Gal)2-Xyl-L-Ser (protein)) + UDP-N-acetyl-D-glucosamine

Names: Alpha-N-acetylglucosaminyltransferase I, Golgi apparatus

Source identifiers: BiGG GLCNACT1g
MetaNetX MNXR100200
